Ortholog: protein FLOWERING LOCUS T
KEGG ortholog K16223
Symbol: FT

Pathways
Circadian rhythm - plant (map04712)

Genes in model organisms
Arabidopsis thaliana (thale cress): FT, TSF
Oryza sativa japonica (Japanese rice): 107276111, 107276195, 107276210, 107280190, 4324585, 4336228, FTL3, Hd3a, 4341272, 9268282, 9271430

References
Kobayashi Y et al. A pair of related genes with antagonistic roles in mediating flowering signals. Science 286:1960-2 (1999) doi:10.1126/science.286.5446.1960
Teper-Bamnolker P and Samach A. The flowering integrator FT regulates SEPALLATA3 and FRUITFULL accumulation in Arabidopsis leaves. Plant Cell 17:2661-75 (2005) doi:10.1105/tpc.105.035766
